Reaction class: C1a-C2a:*-*:C1c-C2b; C1a-C2a:*-*:C1c-C2b; C1c-C2b:S2a-*:C1a+C8y-C2a+C8y; C1c-C2b:S2a-*:C1a+C8y-C2a+C8y
KEGG reaction class RC00727 (atom-type changes at the reaction centre, the different atoms and the matched atoms)

Substrate-product pairs
  Heme / Cytochrome c

Reactions
  Cytochrome c <=> Apocytochrome c + Heme (R02480)
